CXCR5: pathway-derived functional interactions
Reactome functional interaction network. Organism: Homo sapiens.

CXCR5 is acted on by [expression control] ATF4, POU2F1, RELA.
CXCR5 is functionally linked, without direction, to [same complex, shared input] CXCL13, GNAI1, GNAI2, GNAI3, GNAT3, GNB1, GNG2.
CXCR5 is inhibited by (-) [inhibition] GPSM1, GPSM3.